Data on one enzyme class from the literature (BRENDA) (part 1 of 2)
Natural substrates and products in Arabidopsis thaliana: 5'-adenylyl sulfate + glutathione -> AMP + sulfite + glutathione disulfide (enzyme is involved in reductive sulfate assimilation, pathway overview) [Tsakraklides 2002]; enzyme is involved in sulfate assimilation [Bick 1998]; adenylyl sulfate + glutathione -> AMP + sulfite + glutathione disulfide [Koprivova 2008]; APR is the key enzyme of sulfate assimilation, extensive posttranscriptional regulation of plant APR, e.g. by salt stress, sulfate assimilation pathway is controlled by a complex network of multiple signals on different regulatory levels, overview [Koprivova 2008]; AMP + sulfite + glutathione disulfide -> adenylyl sulfate + 2 glutathione [Chen 2019]; adenylyl sulfate + 2 glutathione -> AMP + sulfite + glutathione disulfide [Xu 2020, Bekturova 2021]
Substrates and products in Arabidopsis thaliana: 3'-phosphoadenosine-5'-phosphosulfate + glutathione -> adenosine 3',5'-diphosphate + sulfite + oxidized glutathione (50fold lower activity than with 5'-adenylylsulfate) [Setya 1996]; 5'-adenylylsulfate + dithiothreitol -> adenosine 5'-monophosphate + sulfite + oxidized dithiothreitol [Setya 1996]; 5'-adenylylsulfate + glutathione -> adenosine monophosphate + sulfite + oxidized glutathione [Setya 1996, Gutierrez-Marcos 1996, Gao 2000]; 3'-phosphoadenosine-5'-phosphosulfate + glutathione -> adenosine 3',5'-diphosphate + sulfite + oxidized glutathione [Gutierrez-Marcos 1996, Gao 2000]; 5'-adenylyl sulfate + glutathione -> AMP + sulfite + glutathione disulfide [Tsakraklides 2002]; 5'-adenylyl sulfate + glutathione -> AMP + sulfite + glutathione disulfide (catalyzed by the holoenzyme APR1p, not by the C-domain) [Bick 1998]; cystine + glutathione -> cysteine + glutathione disulfide (catalyzed by the holoenzyme APR1p and the C-domain) [Bick 1998]; dehydroascorbate + glutathione -> ascorbate + glutathione disulfide (catalyzed by the holoenzyme APR1p and the C-domain) [Bick 1998]; hydroxyethyldisulfide + glutathione -> ? (catalyzed by the holoenzyme APR1p and the C-domain) [Bick 1998]; insulin disulfide + glutathione -> insulin + glutathione disulfide (catalyzed by the C-domain, not by the holoenzyme APR1p or the R-domain) [Bick 1998]; oxidized ribonucleotide reductase + glutathione -> reduced ribonucleotide reductase + glutathione disulfide (catalyzed by the C-domain, not by the holoenzyme APR1p or the R-domain) [Bick 1998]; GSH is docked into the AtAPR1 redox domain active site by manual docking, superimposing the structures of glutaredoxin bound with GSH on that of the AtAPR1 redox domain. The structure of cGrx1 complexed with GSH (PDB code 4TR1) is used as a template. Interaction between GSH and the AtAPR1 redox domain is analyzed, binding structure analysis, overview [Chen 2019]
Cofactors in Arabidopsis thaliana: glutathione [Tsakraklides 2002, Koprivova 2008]; no activity with thioredoxin [Tsakraklides 2002]; glutathione (dependent on, specific cofactor for the carboxyterminal glutathione-dependent reductase domain of the enzyme, can be exchanged for equally active DTT, glutathione is slightly inhibitory at high concentrations) [Bick 1998]; DTT can be exchanged for glutathione, equally active [Bick 1998]; no activity with 2-mercaptoethanol, gamma-glutamylcysteine, or cysteine [Bick 1998]
Metals and ions in Arabidopsis thaliana: NaCl (all three APR isoforms increased 3fold in roots after 5 h of treatment with 150 mM NaCl, regulation of salt stress by plant hormone signalling, overview) [Koprivova 2008]
Activators (+) in Arabidopsis thaliana: (NH4)2SO4 (less effective than Na2SO4) [Setya 1996]; DTT (DTT can replace glutathione as reductant, 5 mM DTT increases activity 40fold) [Setya 1996]; Na2SO4 [Setya 1996]; feeding of O-acetylserine leads to increased accumulation of sulfite and thiosulfate in wild-type plants [Tsakraklides 2002]
Inhibitors (-) in Arabidopsis thaliana: adenosine-5'-phosphate [Setya 1996]; glutathione (slightly inhibitory at high concentrations) [Bick 1998]
KM in Arabidopsis thaliana: 0.6 mM for glutathione (holoenzyme APR1p with substrate 5'-adenylyl sulfate, pH 8.5, 30°C) [Bick 1998]; 1.12 mM for glutathione (about, holoenzyme APR1p and C-domain with substrates hydroxyethyldisulfide, or cystine, pH 8.0, 24°C) [Bick 1998]; 1.15 mM for glutathione (about, holoenzyme APR1p and C-domain with substrate dehydroascorbate, pH 6.9, 24°C) [Bick 1998]; thermodynamic parameters for binding of AtAPR1 redox domain to GSH or GSSG [Chen 2019]
Specific activity in Arabidopsis thaliana: 0.000007 µmol/min/mg (with 3'-phosphoadenosine 5'-phosphosulfate as substrate and 5 mM DTT, recombinant protein expressed in Escherichia coli) [Setya 1996]; 0.00022 µmol/min/mg (with 5'-adenylylsulfate as substrate and 5 mM DTT, recombinant protein expressed in Escherichia coli) [Setya 1996]; 0.0013 µmol/min/mg (crude cell lysate from young leaves) [Gao 2000]; 0.00077 µmol/min/mg (wild-type plants) [Tsakraklides 2002]; 0.0023-0.006 µmol/min/mg (transgenic plants with the recombinant Pseudomonas aeruginosa enzyme utilizing thioredoxin) [Tsakraklides 2002]
Function in Arabidopsis thaliana: physiological function (overexpression of isoform Apr2 results in enhanced cotyledon greening and fresh weight increase when plants are treated with high glucose. A T-DNA insertion mutant line shows delayed greening and fresh weight growth inhibition in response to glucose and to 2-deoxyglucose. The expression of glucose responsive genes, hexokinase 1, phenylalanine ammonia lyase 1 and pathogenesis related gene 5, is elevated in Apr2-overexpressing and wild-type plants in response to glucose treatment, while in the T-DNA insertion mutant line the transcript level for these genes decreases. Apr2-overexpressing plants display delayed flowering under long day condition) [Chung 2015]; malfunction (a C-terminal truncated plant-type APR lacking the redox domain losses APR activity but recovers the function after the addition of thioredoxin) [Chen 2019]; metabolism (in contrast to the cooperation of a sulfonucleotide reductase and a thioredoxin in prokaryote systems, in plants, the protein involved in the pathway is only a single polypeptide which consists of two distinct domains: a sulfonucleotide reductase-like one and a thioredoxin-like one) [Chen 2019]; the C-terminal domain of APR acts as a glutathione-dependent reductase. The crystal structure of the C-terminal redox domain of Arabidopsis APR1 (AtAPR1) shows a conserved alpha/beta thioredoxin fold, but not a glutaredoxin fold, crystal structure analysis, folding of the AtAPR1 redox domain is measured by circular dichroism (CD) spectroscopy, overview. The C-terminal redox domain of APR is more similar to thioredoxin than glutaredoxin. Molecular model of AtAPR1 redox domain in complex with GSH, structure modeling, overview [Chen 2019]; physiological function (adenosine 5'-phosphosulfate (APS) reductase (APR) plays a vital role in catalyzing the reduction of activated sulfate to sulfite, which requires glutathione. APR activity is downregulated to avoid tissue injury by a negative feedback regulation, a mechanism associated with metabolic changes that cause reduced GSH concentration and the accumulation of sulfate) [Chen 2019]; malfunction (transgenic plants overexpressing APR2 show improved Cd tolerance, whereas knockout of APR2 have reduced Cd tolerance. APR2-overexpressing plants with increased Cd accumulation and tolerance show higher glutathione (GSH) and phytochelatin (PC) levels than the wild-type and apr2 mutant plants, but lower H2O2 and TBARS contents upon Cd exposure. Moreover, exogenous GSH application effectively rescued Cd hypersensitivity in APR2-knockout plants. Further analysis showed that buthionine sulfoximine (BSO, an inhibitor of GSH synthesis) treatment completely eliminated the enhanced Cd tolerance phenotypes of APR2-overexpressing plants, implying that APR2-mediated enhanced Cd tolerance is GSH-dependent. In addition, overexpression of the APR2 leads to elevated expressions of the GSH/PC synthesis related genes under Cd stress) [Xu 2020]
Function in Arabidopsis thaliana: metabolism (in Arabidopsis there are three isoenzymes of APR (APR1, 2, and 3), of which APR2 is the major one in the sulfate reduction. Isozyme APR2 positively regulates cadmium tolerance through glutathione-dependent pathway) [Xu 2020]; physiological function (APR2 regulates Cd accumulation and tolerance possibly through modulating GSH-dependent antioxidant capability and Cd-chelation machinery in Arabidopsis thaliana. APR2 can be exploited for engineering heavy metal-tolerant plants in phytoremediation. APR2-mediated enhanced Cd tolerance is GSH-dependent) [Xu 2020]; physiological function (chloroplast-localized adenosine-5'-phosphosulphate reductase (APR) generates sulfite and plays a pivotal role in reduction of sulfate to cysteine. The increases in APR activity in response to sulfite infiltration into wild-type and sulfite oxidase (SO)-deficient mutant leaves result in an increase in endogenous sulfite, indicating that APR has an important role in sulfite-induced increases in stomatal aperture. The importance of APR and SO and the significance of sulfite concentrations in water loss are further demonstrated during rapid, harsh drought stress in root-detached wild-type, gr2 and SO transgenic plants. Effects of sulfite infiltration on water status and sulfite accumulation in wild-type and sulfite oxidase overexpressing and deficient mutant leaves, overview) [Bekturova 2021]
Expression in Arabidopsis thaliana: up-regulated (expression of isoforms APR1, APR2 and APR3 is strongly induced by glucose treatment) [Chung 2015]; up-regulated (analysis of transcript profiles of APR genes in Arabidopsis plants under Cd stress, changes in transcript levels of APR1, APR2, and APR3 at various time points in response to Cd exposure in Arabidopsis thaliana plants, overview) [Xu 2020]
Localisation in Arabidopsis thaliana: chloroplast (sequence contains chloroplast transit peptide) [Setya 1996]; chloroplast sequence contains chloroplast transit peptide [Gutierrez-Marcos 1996]; chloroplast [Chung 2015, Bekturova 2021]
Source tissue in Arabidopsis thaliana: root [Koprivova 2008]; leaf [Xu 2020, Bekturova 2021]; seedling [Xu 2020]
Variants in Arabidopsis thaliana: construction of transgenic Arabidopsis thaliana plants expressing the active enzyme from Pseudomonas aeruginosa in the chloroplasts, the plants show reduced fresh and dry weight, delayed germination, smaller leaves, slightly reduced fertility, and increased enzyme activity and sulfate reduction accumulating of sulfite, thiosulfate, cysteine, gamma-glutamylcysteine, and glutathione, feeding of O-acetylserine leads to increased accumulation of sulfite and thiosulfate in the transgenic plants, phenotype alterations, overview [Tsakraklides 2002]; gene APR1, the holoenzyme APR1p as well as the C-domain alone can complement the cysteine auxotrophy of an Escherichia coli cysH mutant strain, substituting for glutaredoxin, if the mutant is capable of producing glutathione, cysH encodes the 5'-phosphoadenylylsulfate reductase in Escherichia coli [Bick 1998]; regulation of APR by NaCl is not affected in mutant plants deficient in the abscisic acid synthesis, but APR is induced in mutant plants deficient in jasmonate, salicylate, ethylene, cytokinin, and auxin signaling, while the enzyme activity remians unaltered, the induction by salt is abolished in mutant plants deficient in gibberellic acid signaling, overview [Koprivova 2008]; generation of the APR2 T-DNA insertion mutant (apr2-1), knockout of isozyme APR2 reduces the overall APR activity by 80%, phenotype, overview [Xu 2020]
Subunits in Arabidopsis thaliana: amino acid residues 73-327 form the R-domain which is homologous to microbial 5'-phosphoadenylylsulfate reductase, and of residues 328-465 form the C-domain which is homologous to thioredoxin, the domains alone are inactive, but mixing of both can partially rstore activity [Bick 1998]; the recombinant detagged monomeric form of the AtAPR1 redox domain has 13 kDa measured by SDS-PAGE. Because plant APR1 is arranged as oligomers, this result implies that the oligomerization of AtAPR1 is not formed via redox domain self-interaction. The structure of the AtAPR1 redox domain is a compact spherical molecule comprising a central core of five-stranded beta-sheets flanked on either side by four helices. The fold of the redox domain arranged in the order beta1-alpha1-beta2-alpha2-beta3-alpha3-beta4-beta5-alpha4 is similar to the thioredoxin fold but not glutaredoxin fold. The N-terminal region begins with a short beta1 strand (residues Val4-Leu6), followed by alpha1 and beta2, consisting of residues Arg8 to Lys16 and Trp24 to Tyr29, respectively. The redox-active motif (Cys33-Pro34-Phe35-Cys36) is located at the N-terminal end of the alpha2-helix, consisting of residues Pro34 to Leu50. The strand beta3 comprises residues Lys56 to Arg61, followed by beta4 (Thr81-Phe85), beta5 (Ile93-Tyr95) and a C-terminal helix which consists of residues Lys99 to Glu111. Strands beta1, beta2, and beta3 are parallel, and strand beta4 is antiparallel to beta2 and beta5. Helices alpha1 and alpha3 pack on one side of the central beta-sheet, whereas helices alpha2 and alpha4 are located at opposite sides. The packing of the sandwich-like architecture is mainly maintained by hydrophobic interactions between the sheet and helices. Surface potential distribution of the redox domain shows most positive-charged residues around the redox-active motif [Chen 2019]
Molecular weight in Arabidopsis thaliana: 45600 Da (clone APR2, calculated from cDNA sequence) [Setya 1996]; 47300 Da (clone APR3, calculated from cDNA sequence) [Setya 1996]; 50800 Da (clone APR1, calculated from cDNA sequence) [Setya 1996]; 43000 mature protein without chloroplast transit peptide, calculated from cDNA sequence [Gutierrez-Marcos 1996]; 50450 clone Prh-43, calculated from cDNA sequence [Gutierrez-Marcos 1996]; 50500 clone Prh-26, calculated from cDNA sequence [Gutierrez-Marcos 1996]; 51300 clone Prh-19, calculated from cDNA sequence [Gutierrez-Marcos 1996]; 13000 Da (recombinant detagged monomeric form of the AtAPR1 redox domain, gel filtration) [Chen 2019]
pH optimum in Arabidopsis thaliana: 8.5 (recombinant protein, expressed in Escherichia coli) [Setya 1996]; 7 (assay at) [Chen 2019]
pH range in Arabidopsis thaliana: 6.5-8.5 [Bick 1998]
Temperature optimum in Arabidopsis thaliana: 25 °C (assay at) [Chen 2019]
Temperature range in Arabidopsis thaliana: 24-30 °C [Bick 1998]
Thermal stability in Arabidopsis thaliana: thermal denaturation of the AtAPR1 redox domain presents a highly thermoreversible property, melting temperature can be roughly estimated as 55°C. The secondary structure of the redox domain is greatly distorted on heating to 55°C by estimating from a series of CD spectra at various temperatures. The CD spectra for the AtAPR1 redox domain, which is 95°C thermal-denatured followed by cooling to 25°C, is almost identical to that of the native AtAPR1 redox domain measured at 25°C. This indicates that thermal denaturation of the redox domain is reversible [Chen 2019]
Crystal structure in Arabidopsis thaliana: purified recombinant detagged C-terminal redox domain of AtAPR1, sitting drop vapor diffusion method, crystallization from 100 mM Tris, pH 7.0, 1.0 M sodium citrate, and 200 mM sodium chloride, at 10°C, 1 week, X-ray diffraction structure determination and analysis at 2.70 A resolution, structure modeling via molecular replacement method using the J-Trx1 fragment of protein disulfide reductase ERdj5 from Mus musculus (PDB entry 3APQ), as the template [Chen 2019]
Cloning in Arabidopsis thaliana: gene APR1, expression of the holoenzyme APR1p in Escherichia coli strain BL21(DE3), separate expression in Escherichia coli strain BL21(DE3) of amino acid residues 73-327, forming the R-domain, and of residues 328-465, forming the C-domain, the domains alone are inactive, but mixing of both can partially restore activity [Bick 1998]; recombinant expression of N-terminally GST-tagged C-terminal redox domain (amino acids 353-461) of AtAPR1 in Escherichia coli strain BL21(DE3) [Chen 2019]; gene APR2, quantitative real-time PCR isozyme expression analysis, analysis of transcript profiles of APR genes in Arabidopsis plants under Cd stress, changes in transcript levels of APR1, APR2, and APR3 at various time points in response to Cd exposure in Arabidopsis thaliana plants, overview. Transgenic overexpression of APR2 in Arabidopsis thaliana plants by Agrobacterium tumefaciens strain GV3101 transfection method [Xu 2020]
Purification in Arabidopsis thaliana: purification of recombinant 6xHis-tagged protein with Nickel-affinity chromatography [Gutierrez-Marcos 1996]; recombinant holoenzyme APR1p, C-domain, and R-domain from Escherichia coli strain BL21(DE3) [Bick 1998]; recombinant N-terminally GST-tagged C-terminal redox domain of AtAPR1 from Escherichia coli strain BL21(DE3) by glutahione affinity chromatography, the tag is cleaved off by thrombin, followed by gel filtration [Chen 2019]
Application in Arabidopsis thaliana: environmental protection (APR2 can be exploited for engineering heavy metal-tolerant plants in phytoremediation) [Xu 2020]
Specific activity (µmol/min/mg) in Arabidopsis thaliana: 0.000002 with 3'-phosphoadenosine 5'-phosphosulfate as substrate and 5 mM DTT, recombinant protein expressed in Escherichia coli [Gutierrez-Marcos 1996]; 0.00059 with 5'-adenylylsulfate as substrate and 5 mM DTT, recombinant protein expressed in Escherichia coli [Gutierrez-Marcos 1996]; 0.013 after purification of His-tagged protein with Nickel-affinity chromatography [Gutierrez-Marcos 1996]
Reaction and mechanism in Physcomitrium patens: AMP + sulfite + glutathione disulfide = adenylyl sulfate + 2 glutathione (the reaction catalyzed by APR can be divided into three steps. In the first step, APS binds to the protein, and a reductive transfer results in sulfite bound to the active-site cysteine in a stable reaction intermediate. In the second step, free sulfite is released by the action of the C-terminal domain. In the third step, the glutaredoxin active site is regenerated by reduction with GSH reductase) [Kopriva 2007]
Natural substrates and products in Physcomitrium patens: adenylyl sulfate + glutathione -> AMP + sulfite + glutathione disulfide (sulfate assimilation pathway in Physcomitrella patens, overview) [Kopriva 2007]; the moss Physcomitrella patens is unique among these organisms in possessing orthologs of both APR and PAPR, EC 1.8.4.8, genes [Kopriva 2007]; adenylyl sulfate + glutathione -> AMP + sulfite + glutathione disulfide [Wiedemann 2007]
Substrates and products in Physcomitrium patens: 3'-phosphoadenosine 5'-phosphosulfate + dithioerythritol -> ? [Kopriva 2007]; 3'-phosphoadenosine 5'-phosphosulfate + glutathione -> adenosine 3',5'-diphosphate + sulfite + oxidized glutathione [Kopriva 2007]; adenosine 5'-phosphosulfate + glutathione -> ? (PpAPR-B is much more active with adenosine 5'-phosphosulfate as a substrate than with 3'-phosphoadenosine 5'-phosphosulfate) [Kopriva 2007]; adenylyl sulfate + DTT -> ? [Kopriva 2007, Wiedemann 2007]; adenylyl sulfate + glutathione -> AMP + sulfite + glutathione disulfide (substrate binding structure, modelling, overview) [Kopriva 2007]; no activity with thioredoxin [Kopriva 2007]
Cofactors in Physcomitrium patens: glutathione [Kopriva 2007, Wiedemann 2007]; FeS cluster as a cofactor in PpAPR, no activity with thioredoxin [Kopriva 2007]; APR contains a FeS cluster [Wiedemann 2007]
Metals and ions in Physcomitrium patens: (NH4)2SO4 (highly activating) [Kopriva 2007]; (NH4)2SO4 (500 mM, stimulates) [Kopriva 2007]; Fe2+ (FeS cluster as a cofactor in PpAPR) [Kopriva 2007]; KNO3 (500 mM, stimulates) [Kopriva 2007]; Mg2+ (activates 18-24fold at 500 mM) [Kopriva 2007]; MgCl2 (500 mM, stimulates) [Kopriva 2007]; MgSO4 (500 mM, stimulates) [Kopriva 2007]; no iron is associated with recombinant PpPAPR [Kopriva 2007]; Fe2+ (APR contains a FeS cluster) [Wiedemann 2007]; Mg2+ [Wiedemann 2007]
Inhibitors (-) in Physcomitrium patens: adenosine 5'-phosphosulfate (inhibits activity with 3'-phosphoadenosine 5'-phosphosulfate) [Kopriva 2007]; glutathione (inhibits APR at concentrations above 30 mM) [Kopriva 2007]; KNO3 (abolishes enzyme activation by other salts and inhibits the enzyme) [Kopriva 2007]
Ki in Physcomitrium patens: 0.176 mM for adenosine 5'-phosphosulfate [Kopriva 2007]
KM in Physcomitrium patens: 0.02 mM for 3'-phosphoadenosine 5'-phosphosulfate [Kopriva 2007]; 0.05 mM for adenosine 5'-phosphosulfate [Kopriva 2007]
kcat in Physcomitrium patens: 0.00075 s-1 for 3'-phosphoadenosine 5'-phosphosulfate [Kopriva 2007]; 0.176 s-1 for adenosine 5'-phosphosulfate [Kopriva 2007]
Localisation in Physcomitrium patens: chloroplast [Kopriva 2007]; chloroplast (determination of subcellular localization, overview) [Kopriva 2007]
Variants in Physcomitrium patens: construction of APR-B knockout plants, the mutant plants are able to grow on sulfate as a sole sulfur source, and the content of low molecular weight thiols is not different from wild-type plants. However, when treated with low concentrations of cadmium, the APR-B knockout plants are more sensitive than wild-type plants, phenotype, overview [Wiedemann 2007]
Subunits in Physcomitrium patens: x * 32000, SDS-PAGE [Kopriva 2007]; x * 50000, recombinant His-tagged PpAPR, SDS-PAGE [Kopriva 2007]
Molecular weight in Physcomitrium patens: 32000 Da (x * 32000, SDS-PAGE) [Kopriva 2007]; 50000 Da (x * 50000, recombinant His-tagged PpAPR, SDS-PAGE) [Kopriva 2007]
pH optimum in Physcomitrium patens: 7-8.5 [Kopriva 2007]; 8 (substrate: 3'-phosphoadenosine 5'-phosphosulfate) [Kopriva 2007]; 9 (assay at) [Wiedemann 2007]
Temperature optimum in Physcomitrium patens: 37 °C [Kopriva 2007]; 37 °C (assay at) [Wiedemann 2007]
Storage in Physcomitrium patens: -20°C, 1 day, PpAPR is completely inactivated, plant APRs are very unstable enzymes because of the rapid loss of their iron-sulfur clusters [Kopriva 2007]; -20°C, 1 day, PpAPR-B retains 30% of its activity [Kopriva 2007]; 4°C, PpAPR, completely stable for 48 h, inactivation after longer than 2 dayswith 15% remaining activity after 4-5 days [Kopriva 2007]; 4°C, PpAPR-B is stable over 5 days [Kopriva 2007]
Cloning in Physcomitrium patens: expression of N-terminally His-tagged PpAPR in Escherichia coli, expression of GFP-tagged APR in Physcomitrella patens plants using the mAV4 vector containing the chloroplast transit peptide from Physcomitrella patens FtsZ2-1 and transient transfection of protoplasts [Kopriva 2007]; overexpression in Escherichia coli [Kopriva 2007]; APR, DNA and amino acid sequence determination and analysis, semiquantitative expression analysis, overexpression of His-tagged APR isozyme in Escherichia coli [Wiedemann 2007]
Purification in Physcomitrium patens: recombinant N-terminally His-tagged PpAPR from Escherichia coli [Kopriva 2007]
Natural substrates and products in Pseudomonas aeruginosa: 5'-adenylyl sulfate + glutathione -> AMP + sulfite + glutathione disulfide (enzyme is involved in reductive sulfate assimilation, pathway overview) [Tsakraklides 2002]; 5'-adenylyl sulfate + thioredoxin -> AMP + sulfite + thioredoxin disulfide (recombinant enzyme in transgenic Arabidopsis thaliana plants) [Tsakraklides 2002]
Substrates and products in Pseudomonas aeruginosa: 5'-adenylyl sulfate + glutathione -> AMP + sulfite + glutathione disulfide [Tsakraklides 2002]; 5'-adenylylsulfate + glutathione + glutathione <=> adenosine monophosphate + sulfite + oxidized glutathione [Chartron 2006]
Cofactors in Pseudomonas aeruginosa: glutathione [Tsakraklides 2002]; thioredoxin (recombinant enzyme utilizes the plant thioredoxins m and f in transgenic plants) [Tsakraklides 2002]; thioredoxin [Chartron 2006]
Inhibitors (-) in Pseudomonas aeruginosa: 5'-adenylylsulfate (when thioredoxin concentrations are limiting, elevated concentrations of APS result in inhibition) [Chartron 2006]
Ki in Pseudomonas aeruginosa: 0.0074 mM for 5'-adenylylsulfate (in the presence of 0.001 mM thioredoxin) [Chartron 2006]; 0.081 mM for 5'-adenylylsulfate (in the presence of 0.01 mM thioredoxin) [Chartron 2006]
KM in Pseudomonas aeruginosa: 0.0033 mM for 5'-adenylylsulfate (in the presence of 0.001 mM thioredoxin) [Chartron 2006]; 0.0052 mM for 5'-adenylylsulfate (in the presence of 0.01 mM thioredoxin) [Chartron 2006]
Specific activity in Pseudomonas aeruginosa: 0.0023-0.006 µmol/min/mg (recombinant enzyme in transgenic Arabidopsis thaliana plants, cofactor thioredoxin) [Tsakraklides 2002]
Variants in Pseudomonas aeruginosa: construction of transgenic Arabidopsis thaliana plants expressing the active enzyme from Pseudomonas aeruginosa in the chloroplasts, the plants show reduced fresh and dry weight, delayed germination, smaller leaves, slightly reduced fertility, and increased enzyme activity and sulfate reduction accumulating of sulfite, thiosulfate, cysteine, gamma-glutamylcysteine, and glutathione, feeding of O-acetylserine leads to increased accumulation of sulfite and thiosulfate in the transgenic plants, phenotype alterations, overview [Tsakraklides 2002]
Subunits in Pseudomonas aeruginosa: x * 29000, recombinant enzyme, SDS-PAGE [Tsakraklides 2002]; tetramer [Chartron 2006]
Molecular weight in Pseudomonas aeruginosa: 29000 Da (x * 29000, recombinant enzyme, SDS-PAGE) [Tsakraklides 2002]
Stability in Pseudomonas aeruginosa: enzyme is highly stable in vitro [Tsakraklides 2002]
Crystal structure in Pseudomonas aeruginosa: hanging-drop vapour diffusion [Chartron 2006]
Cloning in Pseudomonas aeruginosa: recombinant expression of the enzyme, fused to the transit peptide rbcS, in Arabidopsis thaliana under transcriptional control of the CaMV 35S promotor [Tsakraklides 2002]

Enzyme: EC 1.8.4.9: adenylyl-sulfate reductase (glutathione).
Synonyms: 3'-phosphoadenosine-5'-phosphosulfate reductase homolog 19, 3'-phosphoadenosine-5'-phosphosulfate reductase homolog 26, 3'-phosphoadenosine-5'-phosphosulfate reductase homolog 43, 5'-adenylylsulfate reductase, 5-adenosinephosphosulphate reductase, adenosine 5'-phosphosulfate reductase, adenosine 5-phosphosulfate reductase, adenosine-5'-phosphosulfate reductase, APR, APR1p, APS reductase, CysH, EC 1.8.99.2, EiAPR, More, PAPS reductase homolog 19, PAPS reductase homolog 26, PAPS reductase homolog 43, plant-type 5'-adenylylsulfate reductase, PpAPR-B, Prh-19, Prh-26, Prh-43
BRENDA pathways: cysteine metabolism; sulfate reduction
KEGG pathways: Ascorbate and aldarate metabolism; Cysteine and methionine metabolism; Glutathione metabolism; Microbial metabolism in diverse environments; Sulfur metabolism
MetaCyc pathways: ascorbate glutathione cycle; ascorbate recycling (cytosolic); assimilatory sulfate reduction II; assimilatory sulfate reduction III; selenate reduction
Protein in Arabidopsis thaliana: studied in [Setya 1996, Gutierrez-Marcos 1996, Gao 2000, Tsakraklides 2002, Bekturova 2021]; APR1 (P92979) (APR1; 3 genes APR1, APR2, and APR3, 3 isozymes APR1p, APR2p, and APR3p) [Bick 1998]; Columbia-0 ecotype, three APR isozymes [Koprivova 2008]; APR2 (P92981) (isoform Apr2) [Chung 2015]; APR1 (P92979) [Chen 2019]; APR2 (P92981) [Xu 2020]
Names used in Arabidopsis thaliana: 5'-adenylylsulfate reductase [Tsakraklides 2002, Bick 1998]; APR [Tsakraklides 2002, Chen 2019, Bekturova 2021]; APS reductase [Tsakraklides 2002, Bick 1998, Chen 2019]; APR1p [Bick 1998]; enzyme belongs to the thioredoxin superfamily [Bick 1998]; plant-type 5'-adenylylsulfate reductase [Bick 1998]; adenosine 5-phosphosulfate reductase [Koprivova 2008]; APR2 [Chung 2015, Xu 2020]; At1g62180 [Chung 2015]; adenosine 5'-phosphosulfate reductase [Chen 2019]; APR1 [Chen 2019]; AtAPR1 [Chen 2019]; adenosine-5'-phosphosulphate reductase [Bekturova 2021]
Protein in Physcomitrium patens: studied in [Kopriva 2007, Wiedemann 2007]
Names used in Physcomitrium patens: APR [Kopriva 2007, Wiedemann 2007]; PpAPR-B [Kopriva 2007]; APS reductase [Wiedemann 2007]
Protein in Pseudomonas aeruginosa: studied in [Tsakraklides 2002, Chartron 2006]
Names used in Pseudomonas aeruginosa: 5'-adenylylsulfate reductase [Tsakraklides 2002]; APR [Tsakraklides 2002]; APS reductase [Tsakraklides 2002, Chartron 2006]; adenosine 5-phosphosulfate reductase [Chartron 2006]

References:
[Setya 1996] Setya, A.; Murillo, M.; Leustek, T. Sulfate reduction in higher plants: Molecular evidence for a novel 5'-adenylylsulfate reductase (1996), Proc. Natl. Acad. Sci. USA, 93, 13383-13388.
[Gutierrez-Marcos 1996] Gutierrez-Marcos, J.F.; Roberts, M.A.; Campbell, E.I.; Wray, J.L. Three members of a novel small gene-family from Arabidopsis thaliana able to complement functionally an Escherichia coli mutant defective in PAPS reductase activity encode proteins with a thioredoxin-like domain and "APS reductase" activity (1996), Proc. Natl. Acad. Sci. USA, 93, 13377-13382.
[Gao 2000] Gao, Y.; Schofield, O.M.E.; Leustek, T. Characterization of sulfate assimilation in marine algae focusing on the enzyme 5'-adenylylsulfate reductase (2000), Plant Physiol., 123, 1087-1096.
[Tsakraklides 2002] Tsakraklides, G.; Martin, M.; Chalam, R.; Tarczynski, M.C.; Schmidt, A.; Leustek, T. Sulfate reduction is increased in transgenic Arabidopsis thaliana expressing 5'-adenylylsulfate reductase from Pseudomonas aeruginosa (2002), Plant J., 32, 879-889.
[Bick 1998] Bick, J.A.; Aeslund, F.; Chen, Y.; Leustek, T. Glutaredoxin function for the carboxyl-terminal domain of the plant-type 5'-adenylylsulfate reductase (1998), Proc. Natl. Acad. Sci. USA, 95, 8404-8409.
[Chartron 2006] Chartron, J.; Carroll, K.S.; Shiau, C.; Gao, H.; Leary, J.A.; Bertozzi, C.R.; Stout, C.D. Substrate recognition, protein dynamics, and iron-sulfur cluster in Pseudomonas aeruginosa adenosine 5-phosphosulfate reductase (2006), J. Mol. Biol., 364, 152-169.
[Kopriva 2007] Kopriva, S.; Fritzemeier, K.; Wiedemann, G.; Reski, R. The putative moss 3'-phosphoadenosine-5'-phosphosulfate reductase is a novel form of adenosine-5-phosphosulfate reductase without an iron-sulfur cluster (2007), J. Biol. Chem., 282, 22930-22938.
[Wiedemann 2007] Wiedemann, G.; Koprivova, A.; Schneider, M.; Herschbach, C.; Reski, R.; Kopriva, S. The role of the novel adenosine 5-phosphosulfate reductase in regulation of sulfate assimilation of Physcomitrella patens (2007), Plant Mol. Biol., 65, 667-676.
[Koprivova 2008] Koprivova, A.; North, K.A.; Kopriva, S. Complex signaling network in regulation of adenosine 5-phosphosulfate reductase by salt stress in Arabidopsis roots (2008), Plant Physiol., 146, 1408-1420.
[Chung 2015] Chung, J.; Lee, H.; Leustek, T.; Knaff, D.; Kim, C. The Arabidopsis thaliana adenosine 5'-phosphosulfate reductase 2 (AtAPR2) participates in flowering time and glucose response (2015), J. Plant Biol., 58, 128-136 .
[Chen 2019] Chen, F.F.; Chien, C.Y.; Cho, C.C.; Chang, Y.Y.; Hsu, C.H. C-terminal redox domain of Arabidopsis APR1 is a non-canonical thioredoxin domain with glutaredoxin function (2019), Antioxidants (Basel), 8, 461 .
[Xu 2020] Xu, Z.; Wang, M.; Xu, D.; Xia, Z. The Arabidopsis APR2 positively regulates cadmium tolerance through glutathione-dependent pathway (2020), Ecotoxicol. Environ. Saf., 187, 109819 .
[Bekturova 2021] Bekturova, A.; Oshanova, D.; Tiwari, P.; Nurbekova, Z.; Kurmanbayeva, A.; Soltabayeva, A.; Yarmolinsky, D.; Srivastava, S.; Tureckova, V.; Strnad, M.; Sagi, M. Adenosine 5' phosphosulfate reductase and sulfite oxidase regulate sulfite-induced water loss in Arabidopsis (2021), J. Exp. Bot., 72, 6447-6466 .